A compound

Properties
Sequence: Glp Pro Leu Pro Asp Cys Cys Arg Gln Lys Thr Cys Ser Cys Arg Leu Tyr Glu Leu Leu His Gly Ala Gly Asn His Ala Ala Gly Ile Leu Thr Leu-NH2 (Disulfide bridge: 6-12; 7-14)
Type: Peptide
Organism: Homo sapiens

Classification
Bioactive peptides > Neuropeptides > Feeding-related peptide

This compound is Orexin A.
KEGG compound C16105

Cross-references
CAS: 205599-75-3
PubChem: 47205415
ChEBI: 80319
NIKKAJI: J1.030.099A
